Category: class d
Organism: Homo sapiens
Source: Surfaceome, functional category of intercellular communication
Parent category: receptor

Members (4):
- CD68, LAMP1, LAMP2, LAMP3